Reaction: cis-1,2-dihydro-3-ethylcatechol:NAD+ oxidoreductase
KEGG reaction R05313

## Equation
cis-1,2-Dihydro-3-ethylcatechol + NAD+ <=> 3-Ethylcatechol + NADH + H+

## Compounds
- NAD+ (C00003, C21H28N7O14P2)
- NADH (C00004, C21H29N7O14P2)
- H+ (C00080, H)
- cis-1,2-Dihydro-3-ethylcatechol (C06727, C8H12O2)
- 3-Ethylcatechol (C06728, C8H10O2)

## Substrate-product pairs
- NAD+ / NADH (RC00001)
- cis-1,2-Dihydro-3-ethylcatechol / 3-Ethylcatechol (RC00534)

## Pathways
- Ethylbenzene degradation (map00642)
- Metabolic pathways (map01100)
- Microbial metabolism in diverse environments (map01120)
- Degradation of aromatic compounds (map01220)

## Enzymes
- cis-dihydroethylcatechol dehydrogenase (EC 1.3.1.66)

## Cross-references
- RHEA: 18104
